Causal activity model. Organism: Danio rerio.

1. activity of sigmar1 [mutant phenotype: PMID 34681705]
   is causally upstream of or within regulation of response to endoplasmic reticulum stress [mutant phenotype: PMID 34681705]

2. activity of sigmar1 [mutant phenotype: PMID 34681705]
   is causally upstream of or within retinal rod cell development [mutant phenotype: PMID 34681705]

3. activity of sigmar1 [mutant phenotype: PMID 34681705]
   is causally upstream of or within swimming behavior [mutant phenotype: PMID 34681705]

4. activity of sigmar1 [mutant phenotype: PMID 34681705]
   is causally upstream of or within regulation of cellular respiration [mutant phenotype: PMID 34681705]

Gene products: sigmar1

Model: Regulation of response to endoplasmic reticulum stress enabled by sigmar1 Drer